NGB (Homo sapiens): relations recorded in Comparative Toxicogenomics Database
This database curates links between chemicals and genes. Its gene-to-gene pairs are inferred by rule, often only because both genes are linked to the same chemical, so the cited papers may not show a direct effect.

NGB catalyses a step that follows the step catalysed by ATOX1 [PMID 19154338, 32278528]; ATP7A [PMID 11350187, 14985339, 15467011, 15923132, 19154338, 21336677 and 5 more]; ATP7B [PMID 16549536, 19154338, 24368744, 24522273, 32278528]; CLDN3 [PMID 19154338, 23053666]; CLDN4 [PMID 19154338, 23053666]; MTHFR [PMID 19154338, 24583748]; SCO1 [PMID 19154338, 21563821]; SCO2 [PMID 19154338, 21563821, 23345593]; SELENBP1 [PMID 19154338, 23720494]; SLC31A1 [PMID 19154338, 25594011, 32278528]; SLC31A2 [PMID 19154338, 24522273]; SMIM1 [PMID 19154338, 23720494].
NGB catalyses a step that precedes the step catalysed by CP [PMID 12572680, 19154338, 20655381]; FXN [PMID 17101455, 19154338]; IL1A [PMID 2458983, 19154338]; IL1B [PMID 23508993]; KCNH2 [PMID 19154338, 34058295]; NQO1 [PMID 17178108, 19154338]; SLC9A7 [PMID 11279194, 19154338].
NGB changes the state of A1BG [PMID 19154338, 23896426]; A2M [PMID 19154338, 23896426]; ADRB2 [PMID 11752207, 16567806, 19154338]; AGT [PMID 19154338, 23896426]; AHSG [PMID 19154338, 23896426]; ALB [PMID 17034863, 19154338, 23896426]; ALDOA [PMID 14534351, 19154338]; ALG2 [PMID 18997320, 19154338]; AMBP [PMID 19154338, 23896426]; APCS [PMID 19154338, 23896426]; APLP1 [PMID 19154338, 24855651]; APLP2 [PMID 19154338, 24855651]; APOA1 [PMID 19154338, 23896426, 33861588]; APOA2 [PMID 19154338, 23896426]; APOA4 [PMID 19154338, 23896426]; APOB [PMID 19154338, 23896426]; APOE [PMID 19154338, 23896426]; APOL1 [PMID 19154338, 23896426]; APP [PMID 15699049, 15993987, 16266835, 16325427, 16404590, 16648635 and 5 more]; ARNT [PMID 11739637, 19154338]; ASPA [PMID 17027983, 17194761, 19154338]; ATP5PF [PMID 15949477, 23508993]; ATXN3 [PMID 17300980, 19154338]; BCL2 [PMID 17136320, 23508993]; BDKRB1 [PMID 11880373, 19154338].
NGB changes the state of BID [PMID 16606632, 19154338, 19464277, 23508993, 23660334]; C1QB [PMID 19154338, 23896426]; C1QC [PMID 19154338, 23896426]; C1R [PMID 19154338, 23896426]; C1S [PMID 19154338, 23896426]; C3 [PMID 19154338, 23896426]; C4B [PMID 19154338, 23896426]; C4BPA [PMID 19154338, 23896426]; C4BPB [PMID 19154338, 23896426]; C5 [PMID 19154338, 23896426]; C6 [PMID 19154338, 23896426]; C8A [PMID 19154338, 23896426]; C8B [PMID 19154338, 23896426]; C8G [PMID 19154338, 23896426]; CASP1 [PMID 19154338, 26901245]; CASP3 [PMID 16472982, 16799065, 19154338, 19464277, 19887557, 23508993 and 5 more]; CASP9 [PMID 19154338, 29115570]; CCL2 [PMID 19154338, 35065218]; CCS [PMID 15736924, 19154338]; CDH1 [PMID 16844947, 19154338]; CFB [PMID 19154338, 23896426]; CFH [PMID 19154338, 23896426]; CFI [PMID 19154338, 23896426]; CLU [PMID 19154338, 23896426]; CP [PMID 19154338, 23896426].
NGB changes the state of CPN1 [PMID 19154338, 23896426]; CPN2 [PMID 19154338, 23896426]; CSNK2A1 [PMID 19154338, 22317921]; CTNNB1 [PMID 16844947, 19154338]; CXCL8 [PMID 16606632, 19154338, 30635848, 35065218]; DCD [PMID 19154338, 23896426]; DSP [PMID 19154338, 23896426]; EEF1A1 [PMID 14534351, 19154338]; EGLN1 [PMID 16649251, 19154338]; ENO1 [PMID 14534351, 19154338]; ESR1 [PMID 14640689, 19154338]; F12 [PMID 19154338, 23896426]; F13B [PMID 19154338, 23896426]; F2 [PMID 19154338, 23896426]; FCN3 [PMID 19154338, 23896426]; FEN1 [PMID 19154338, 20622253]; FGA [PMID 19154338, 23896426]; FN1 [PMID 19154338, 23896426]; FTH1 [PMID 17070541, 19154338]; FTL [PMID 12644586, 19154338]; FTMT [PMID 12644586, 19154338]; FXN [PMID 16911956, 19154338]; GAPDH [PMID 14534351, 19154338]; GCLC [PMID 19154338]; GH1 [PMID 12915731, 19154338].
NGB changes the state of GLRA1 [PMID 16842826, 19154338]; GSN [PMID 19154338, 23896426]; HBA1 [PMID 19154338, 23896426]; HBA2 [PMID 19154338, 23896426]; HBB [PMID 19154338, 23896426]; HBEGF [PMID 12972402, 19154338]; HDAC1 [PMID 16439135, 19154338]; HDAC4 [PMID 16439135, 19154338]; HDAC8 [PMID 16681389, 19154338]; HIF1A [PMID 11739637, 19154338]; HMOX1 [PMID 17244614, 19154338]; HP [PMID 19154338, 23896426]; HPR [PMID 19154338, 23896426]; HPX [PMID 19154338, 23896426]; HRG [PMID 19154338, 23896426]; HRNR [PMID 19154338, 23896426]; HSF1 [PMID 16460681, 17244614, 19154338]; HSPA1A [PMID 16460681, 17244614, 19154338]; ICAM1 [PMID 16606632, 19154338]; IFNG [PMID 15799959, 17150331, 19154338]; IGF1 [PMID 9648927, 19154338]; IGF1R [PMID 9648927, 19154338]; IGF2 [PMID 9648927, 19154338]; IGFALS [PMID 19154338, 23896426]; IGH [PMID 19154338, 23896426].
NGB changes the state of IGHA1 [PMID 19154338, 23896426]; IGHG1 [PMID 19154338, 23896426]; IGHG4 [PMID 19154338, 23896426]; IGHM [PMID 19154338, 23896426]; IGK [PMID 19154338, 23896426]; IGKV1-17 [PMID 19154338, 23896426]; IGKV3-20 [PMID 19154338, 23896426]; IGKV3D-15 [PMID 19154338, 23896426]; IGL [PMID 19154338, 23896426]; IGLV3-21 [PMID 19154338, 23896426]; IKBKB [PMID 17029595, 19154338]; IL10 [PMID 17150331, 19154338]; IL1B [PMID 2107032, 8980878, 9368606, 19154338, 26901245]; IL2 [PMID 22429591, 23508993]; IL3 [PMID 1530641, 19154338]; IL6 [PMID 16606632, 19154338, 35065218]; IL6ST [PMID 16606632, 19154338]; INS [PMID 16362452, 16969698, 19154338]; ITIH1 [PMID 19154338, 23896426]; ITIH2 [PMID 19154338, 23896426]; ITIH3 [PMID 19154338, 23896426]; ITIH4 [PMID 19154338, 23896426]; JCHAIN [PMID 19154338, 23896426]; JUP [PMID 19154338, 23896426]; KCNH2 [PMID 19139152, 19154338, 24200993].
NGB changes the state of KLK3 [PMID 17253189, 19154338]; KLKB1 [PMID 19154338, 23896426]; KNG1 [PMID 19154338, 23896426]; KRT1 [PMID 19154338, 23896426]; KRT10 [PMID 19154338, 23896426]; KRT14 [PMID 19154338, 23896426]; KRT16 [PMID 19154338, 23896426]; KRT2 [PMID 19154338, 23896426]; KRT5 [PMID 19154338, 23896426]; KRT6A [PMID 19154338, 23896426]; KRT9 [PMID 19154338, 23896426]; LATS1 [PMID 19154338, 35027733]; LATS2 [PMID 19154338, 35027733]; LBP [PMID 19154338, 23896426]; MDM2 [PMID 16965791, 19154338]; MDM4 [PMID 16965791, 19154338]; MGMT [PMID 12549918, 12974631, 19154338]; MID1 [PMID 16529770, 19154338]; MMP2 [PMID 11929863, 17561096, 23508993]; MMP3 [PMID 12972402, 19154338]; MMP9 [PMID 16606632, 17137715, 19154338, 35065218]; MT1A [PMID 10548558, 19154338, 20329713, 22242602]; MT2A [PMID 1459136, 11087412, 15698955, 16460681, 17224279, 19154338 and 1 more]; MT3 [PMID 11087412, 11994011, 12081484, 12220637, 12405537, 12911326 and 8 more]; MTF1 [PMID 1459136, 16460681, 19154338, 21883094].
NGB changes the state of NEIL1 [PMID 19154338, 20622253]; NEIL2 [PMID 19154338, 20622253]; NFKBIA [PMID 17029595, 19154338]; NME1 [PMID 14534351, 19154338]; ORM2 [PMID 19154338, 23896426]; P4HB [PMID 14534351, 19154338]; PARP1 [PMID 15966574, 16472982, 16799065, 19154338, 23377617, 23508993 and 8 more]; PDIA3 [PMID 14534351, 19154338]; PGLYRP2 [PMID 14506276, 19154338, 23896426]; PLG [PMID 19154338, 23896426]; POLB [PMID 19154338, 20622253]; PON1 [PMID 19154338, 23896426]; PRDX1 [PMID 14534351, 19154338]; PRLR [PMID 12915731, 19154338]; PRNP [PMID 19697239, 23508993]; PSPH [PMID 14534351, 19154338]; PTK2 [PMID 12107073, 15966574, 16124896, 17888894, 19154338, 19464277 and 9 more]; PZP [PMID 19154338, 23896426]; S100A2 [PMID 17050004, 17239974, 19154338]; S100A7 [PMID 19154338, 23896426]; S100A8 [PMID 17050004, 19154338]; S100A9 [PMID 17050004, 19154338]; SELENOP [PMID 19154338, 23896426]; SEMG1 [PMID 16582407, 19154338]; SEMG2 [PMID 17253189, 19154338].
NGB changes the state of SERPINA1 [PMID 19154338, 23896426]; SERPINA3 [PMID 19154338, 23896426]; SERPINA4 [PMID 19154338, 23896426]; SERPINA5 [PMID 17253189, 19154338]; SERPINA6 [PMID 19154338, 23896426]; SERPIND1 [PMID 19154338, 23896426]; SHBG [PMID 19154338, 23896426]; SIVA1 [PMID 16683188, 19154338]; SLC15A1 [PMID 19154338, 21712612]; SLC39A7 [PMID 19154338, 22317921]; SLC40A1 [PMID 19154338, 20655381]; SLC5A1 [PMID 19154338, 20073493]; SOD1 [PMID 16583143, 17888947, 19154338, 19325915, 26694608]; SP1 [PMID 19154338, 20073493]; SST [PMID 16601281, 19154338]; TF [PMID 2039817, 8782865, 11193083, 15214510, 16564538, 16631400 and 10 more]; TNF [PMID 2107032, 8980878, 19154338, 22171008]; TNFAIP3 [PMID 19154338, 21035309]; TP53 [PMID 16768444, 16909841, 17136320, 17327663, 19154338, 22886373 and 1 more]; TP73 [PMID 17170001, 19154338]; TPI1 [PMID 14534351, 19154338]; TRAF1 [PMID 19154338, 21035309]; TTR [PMID 17630783, 19154338, 23896426]; TUFM [PMID 14534351, 19154338]; VEGFA [PMID 16606632, 19154338].
NGB changes the state of VTN [PMID 19154338, 23896426]; XPA [PMID 10783332, 15265038, 17512921, 19154338, 28552776].
NGB controls consumption of ethanol [PMID 23508993].
NGB controls production of Sulfur [PMID 19154338]; dichlorine [PMID 19154338]; potassium atom [PMID 19154338]; reactive oxygen species [PMID 23508993].
NGB is affected by CGP 52608 [PMID 28238834]; MC1568 [PMID 25068794]; N-methyl-4-phenylpyridinium [PMID 24810058]; benzo[a]pyrene [PMID 27901495, 32234424]; bis(2-ethylhexyl) phthalate [PMID 25068794]; bisphenol A [PMID 31601247]; lead(0) [PMID 28903495]; ozone [PMID 23033980]; perfluorononanoic acid [PMID 25812627]; perfluorooctane-1-sulfonic acid [PMID 25812627]; rotenone [PMID 29955902]; valproic acid [PMID 29154799].
NGB is in a complex with RORA; SP3.